A mathematical model (Saccharomyces cerevisiae)

115. fatty-acid--CoA ligase (octanoate): AMP [intracellular] + diphosphate [intracellular] + octanoyl-CoA [intracellular] <=> ATP [intracellular] + coenzyme A [intracellular] + octanoate [intracellular]
   modifiers: AMP [intracellular], ATP [intracellular], coenzyme A [intracellular], diphosphate [intracellular], octanoate [intracellular], octanoyl-CoA [intracellular]
   rate = intracellular * function_115(Keq_r_0442, Vmax_r_0442, intracellular, kmp_s_0446r_0442, kmp_s_0514r_0442, kmp_s_1132r_0442, kms_s_0434r_0442, kms_s_0605r_0442, kms_s_1140r_0442, s_0434, s_0446, s_0514, s_0605, s_1132, s_1140)
   with Keq_r_0442 = 0.953736, Vmax_r_0442 = 0.001914, kmp_s_0446r_0442 = 1.09208, kmp_s_0514r_0442 = 0.549, kmp_s_1132r_0442 = 0.549, kms_s_0434r_0442 = 1.25956, kms_s_0605r_0442 = 0.549, kms_s_1140r_0442 = 0.549
   GENE_ASSOCIATION:YER015W
116. fatty-acyl-CoA synthase (n-C12:0CoA): decanoyl-CoA [intracellular] + 3 H+ [intracellular] + malonyl-CoA [intracellular] + 2 NADPH [intracellular] <=> carbon dioxide [intracellular] + coenzyme A [intracellular] + lauroyl-CoA [intracellular] + 2 NADP(+) [intracellular] + water [intracellular]
   modifiers: carbon dioxide [intracellular], coenzyme A [intracellular], decanoyl-CoA [intracellular], H+ [intracellular], lauroyl-CoA [intracellular], malonyl-CoA [intracellular], NADP(+) [intracellular], NADPH [intracellular], water [intracellular]
   rate = intracellular * function_116(Keq_r_0464, Vmax_r_0464, intracellular, kmp_s_0470r_0464, kmp_s_0514r_0464, kmp_s_0977r_0464, kmp_s_1091r_0464, kmp_s_1434_br_0464, kms_s_0582r_0464, kms_s_0763_br_0464, kms_s_1005r_0464, kms_s_1096r_0464, s_0470, s_0514, s_0582, s_0763_b, s_0977, s_1005, s_1091, s_1096, s_1434_b)
   with Keq_r_0464 = 3.64962, Vmax_r_0464 = 0.0179399, kmp_s_0470r_0464 = 1, kmp_s_0514r_0464 = 0.549, kmp_s_0977r_0464 = 0.549, kmp_s_1091r_0464 = 0.549, kmp_s_1434_br_0464 = 0.549, kms_s_0582r_0464 = 0.549, kms_s_0763_br_0464 = 0.549, kms_s_1005r_0464 = 0.549, kms_s_1096r_0464 = 0.549
   GENE_ASSOCIATION:(YGR037C and YKL182W and YNR016C and YPL231W)
117. fatty-acyl-CoA synthase (n-C14:0CoA): 3 H+ [intracellular] + lauroyl-CoA [intracellular] + malonyl-CoA [intracellular] + 2 NADPH [intracellular] <=> carbon dioxide [intracellular] + coenzyme A [intracellular] + myristoyl-CoA [intracellular] + 2 NADP(+) [intracellular] + water [intracellular]
   modifiers: carbon dioxide [intracellular], coenzyme A [intracellular], H+ [intracellular], lauroyl-CoA [intracellular], malonyl-CoA [intracellular], myristoyl-CoA [intracellular], NADP(+) [intracellular], NADPH [intracellular], water [intracellular]
   rate = intracellular * function_117(Keq_r_0465, Vmax_r_0465, intracellular, kmp_s_0470r_0465, kmp_s_0514r_0465, kmp_s_1044r_0465, kmp_s_1091r_0465, kmp_s_1434_br_0465, kms_s_0763_br_0465, kms_s_0977r_0465, kms_s_1005r_0465, kms_s_1096r_0465, s_0470, s_0514, s_0763_b, s_0977, s_1005, s_1044, s_1091, s_1096, s_1434_b)
   with Keq_r_0465 = 3.64962, Vmax_r_0465 = 0.0179399, kmp_s_0470r_0465 = 1, kmp_s_0514r_0465 = 0.549, kmp_s_1044r_0465 = 0.549, kmp_s_1091r_0465 = 0.549, kmp_s_1434_br_0465 = 0.549, kms_s_0763_br_0465 = 0.549, kms_s_0977r_0465 = 0.549, kms_s_1005r_0465 = 0.549, kms_s_1096r_0465 = 0.549
   GENE_ASSOCIATION:(YGR037C and YKL182W and YNR016C and YPL231W)
118. fatty-acyl-CoA synthase (n-C16:0CoA): 3 H+ [intracellular] + malonyl-CoA [intracellular] + myristoyl-CoA [intracellular] + 2 NADPH [intracellular] <=> carbon dioxide [intracellular] + coenzyme A [intracellular] + 2 NADP(+) [intracellular] + palmitoyl-CoA [intracellular] + water [intracellular]
   modifiers: carbon dioxide [intracellular], coenzyme A [intracellular], H+ [intracellular], malonyl-CoA [intracellular], myristoyl-CoA [intracellular], NADP(+) [intracellular], NADPH [intracellular], palmitoyl-CoA [intracellular], water [intracellular]
   rate = intracellular * function_118(Keq_r_0466, Vmax_r_0466, intracellular, kmp_s_0470r_0466, kmp_s_0514r_0466, kmp_s_1091r_0466, kmp_s_1187r_0466, kmp_s_1434_br_0466, kms_s_0763_br_0466, kms_s_1005r_0466, kms_s_1044r_0466, kms_s_1096r_0466, s_0470, s_0514, s_0763_b, s_1005, s_1044, s_1091, s_1096, s_1187, s_1434_b)
   with Keq_r_0466 = 3.64962, Vmax_r_0466 = 0.0179399, kmp_s_0470r_0466 = 1, kmp_s_0514r_0466 = 0.549, kmp_s_1091r_0466 = 0.549, kmp_s_1187r_0466 = 0.549, kmp_s_1434_br_0466 = 0.549, kms_s_0763_br_0466 = 0.549, kms_s_1005r_0466 = 0.549, kms_s_1044r_0466 = 0.549, kms_s_1096r_0466 = 0.549
   GENE_ASSOCIATION:(YGR037C and YKL182W and YNR016C and YPL231W)
119. fatty-acyl-CoA synthase (n-C18:0CoA): 3 H+ [intracellular] + malonyl-CoA [intracellular] + 2 NADPH [intracellular] + palmitoyl-CoA [intracellular] <=> carbon dioxide [intracellular] + coenzyme A [intracellular] + 2 NADP(+) [intracellular] + stearoyl-CoA [intracellular] + water [intracellular]
   modifiers: carbon dioxide [intracellular], coenzyme A [intracellular], H+ [intracellular], malonyl-CoA [intracellular], NADP(+) [intracellular], NADPH [intracellular], palmitoyl-CoA [intracellular], stearoyl-CoA [intracellular], water [intracellular]
   rate = intracellular * function_119(Keq_r_0467, Vmax_r_0467, intracellular, kmp_s_0470r_0467, kmp_s_0514r_0467, kmp_s_1091r_0467, kmp_s_1334r_0467, kmp_s_1434_br_0467, kms_s_0763_br_0467, kms_s_1005r_0467, kms_s_1096r_0467, kms_s_1187r_0467, s_0470, s_0514, s_0763_b, s_1005, s_1091, s_1096, s_1187, s_1334, s_1434_b)
   with Keq_r_0467 = 3.64962, Vmax_r_0467 = 0.00599719, kmp_s_0470r_0467 = 1, kmp_s_0514r_0467 = 0.549, kmp_s_1091r_0467 = 0.549, kmp_s_1334r_0467 = 0.549, kmp_s_1434_br_0467 = 0.549, kms_s_0763_br_0467 = 0.549, kms_s_1005r_0467 = 0.549, kms_s_1096r_0467 = 0.549, kms_s_1187r_0467 = 0.549
   GENE_ASSOCIATION:(YGR037C and YKL182W and YNR016C and YPL231W)
120. formate-tetrahydrofolate ligase: 5,6,7,8-tetrahydrofolic acid [intracellular] + ATP [intracellular] + formate [intracellular] <=> 10-formyltetrahydrofolic acid [intracellular] + ADP [intracellular] + phosphate [intracellular]
   modifiers: 10-formyltetrahydrofolic acid [intracellular], 5,6,7,8-tetrahydrofolic acid [intracellular], ADP [intracellular], ATP [intracellular], formate [intracellular], phosphate [intracellular]
   rate = intracellular * function_120(Keq_r_0479, Vmax_r_0479, intracellular, kmp_s_0122r_0479, kmp_s_0400r_0479, kmp_s_1207r_0479, kms_s_0309r_0479, kms_s_0446r_0479, kms_s_0689r_0479, s_0122, s_0309, s_0400, s_0446, s_0689, s_1207)
   with Keq_r_0479 = 1.73154, Vmax_r_0479 = 0.087285, kmp_s_0122r_0479 = 0.549, kmp_s_0400r_0479 = 1.71907, kmp_s_1207r_0479 = 0.549, kms_s_0309r_0479 = 0.549, kms_s_0446r_0479 = 1.09208, kms_s_0689r_0479 = 0.549
   GENE_ASSOCIATION:YGR204W or YBR084W
121. fructose-bisphosphate aldolase: D-fructose 1,6-bisphosphate [intracellular] <=> glyceraldehyde 3-phosphate [intracellular] + glycerone phosphate [intracellular]
   modifiers: D-fructose 1,6-bisphosphate [intracellular], glyceraldehyde 3-phosphate [intracellular], glycerone phosphate [intracellular]
   rate = intracellular * function_121(Keq_r_0484, Vmax_r_0484, intracellular, kmp_s_0731r_0484, kmp_s_0735r_0484, kms_s_0537r_0484, s_0537, s_0731, s_0735)
   with Keq_r_0484 = 0.045, Vmax_r_0484 = 5.50982, kmp_s_0731r_0484 = 0.0436363, kmp_s_0735r_0484 = 0.601873, kms_s_0537r_0484 = 1.34278
   GENE_ASSOCIATION:YKL060C
122. fumarase: (S)-malate(2-) [intracellular] <=> fumarate(2-) [intracellular] + water [intracellular]
   modifiers: (S)-malate(2-) [intracellular], fumarate(2-) [intracellular], water [intracellular]
   rate = intracellular * function_122(Keq_r_0485, Vmax_r_0485, intracellular, kmp_s_0692r_0485, kmp_s_1434_br_0485, kms_s_0069r_0485, s_0069, s_0692, s_1434_b)
   with Keq_r_0485 = 0.6039, Vmax_r_0485 = 2.08449, kmp_s_0692r_0485 = 0.549, kmp_s_1434_br_0485 = 0.549, kms_s_0069r_0485 = 0.549
   GENE_ASSOCIATION:YPL262W
123. fumarate reductase: FADH2 [intracellular] + fumarate(2-) [intracellular] <=> FAD [intracellular] + succinate(2-) [intracellular]
   modifiers: FAD [intracellular], FADH2 [intracellular], fumarate(2-) [intracellular], succinate(2-) [intracellular]
   rate = intracellular * function_123(Keq_r_0488, Vmax_r_0488, intracellular, kmp_s_0657r_0488, kmp_s_1338r_0488, kms_s_0659r_0488, kms_s_0692r_0488, s_0657, s_0659, s_0692, s_1338)
   with Keq_r_0488 = 1.1, Vmax_r_0488 = 4.5199, kmp_s_0657r_0488 = 0.549, kmp_s_1338r_0488 = 0.549, kms_s_0659r_0488 = 0.549, kms_s_0692r_0488 = 0.549
   GENE_ASSOCIATION:(YJR051W or (YDR178W and YJL045W and YKL141W and YLL041C) or (YDR178W and YKL141W and YKL148C and YLL041C)) or YEL047C
124. geranyltranstransferase: geranyl diphosphate [intracellular] + isopentenyl diphosphate [intracellular] <=> 2-trans,6-trans-farnesyl diphosphate [intracellular] + diphosphate [intracellular]
   modifiers: 2-trans,6-trans-farnesyl diphosphate [intracellular], diphosphate [intracellular], geranyl diphosphate [intracellular], isopentenyl diphosphate [intracellular]
   rate = intracellular * function_124(Keq_r_0496, Vmax_r_0496, intracellular, kmp_s_0195r_0496, kmp_s_0605r_0496, kms_s_0712r_0496, kms_s_0850r_0496, s_0195, s_0605, s_0712, s_0850)
   with Keq_r_0496 = 1.1, Vmax_r_0496 = 0.058597, kmp_s_0195r_0496 = 0.549, kmp_s_0605r_0496 = 0.549, kms_s_0712r_0496 = 0.549, kms_s_0850r_0496 = 0.549
   GENE_ASSOCIATION:YJL167W
125. glucokinase: ATP [intracellular] + D-glucose [intracellular] <=> ADP [intracellular] + beta-D-glucose 6-phosphate [intracellular] + H+ [intracellular]
   modifiers: ADP [intracellular], ATP [intracellular], beta-D-glucose 6-phosphate [intracellular], D-glucose [intracellular], H+ [intracellular]
   rate = intracellular * function_125(Keq_r_0499, Vmax_r_0499, intracellular, kmp_s_0400r_0499, kmp_s_0455r_0499, kmp_s_0763_br_0499, kms_s_0446r_0499, kms_s_0545r_0499, s_0400, s_0446, s_0455, s_0545, s_0763_b)
   with Keq_r_0499 = 4.77829, Vmax_r_0499 = 72.4789, kmp_s_0400r_0499 = 1.71907, kmp_s_0455r_0499 = 0.496414, kmp_s_0763_br_0499 = 0.549, kms_s_0446r_0499 = 1.09208, kms_s_0545r_0499 = 0.0987587
   GENE_ASSOCIATION:YCL040W
126. glucose-6-phosphate isomerase: beta-D-glucose 6-phosphate [intracellular] <=> D-fructose 6-phosphate [intracellular]
   modifiers: beta-D-glucose 6-phosphate [intracellular], D-glucose [intracellular] (lowers the rate), D-fructose 6-phosphate [intracellular]
   rate = intracellular * function_126(Vmax_r_0504, kms_s_0455r_0504, s_0455, s_0539, Keq_r_0504, kmp_s_0539r_0504, intracellular, s_0455, kmI_s_0455mr_0504, s_0545, kmI_s_0glumr_0504)
   with Vmax_r_0504 = 15.712, kms_s_0455r_0504 = 0.496414, Keq_r_0504 = 0.29, kmp_s_0539r_0504 = 0.104555, intracellular = 1, kmI_s_0455mr_0504 = 0.7, kmI_s_0glumr_0504 = 0.7
   GENE_ASSOCIATION:YBR196C
127. glucose-6-phosphate isomerase_2: aldehydo-D-glucose 6-phosphate [intracellular] <=> D-fructose 6-phosphate [intracellular]
   modifiers: aldehydo-D-glucose 6-phosphate [intracellular], D-fructose 6-phosphate [intracellular]
   rate = intracellular * function_127(Keq_r_0505, Vmax_r_0505, intracellular, kmp_s_0539r_0505, kms_s_0410r_0505, s_0410, s_0539)
   with Keq_r_0505 = 0.29, Vmax_r_0505 = 0.753302, kmp_s_0539r_0505 = 0.104555, kms_s_0410r_0505 = 0.549
   GENE_ASSOCIATION:YBR196C
128. glutamate 5-kinase: ATP [intracellular] + L-glutamate [intracellular] <=> ADP [intracellular] + L-gamma-glutamyl phosphate [intracellular]
   modifiers: ADP [intracellular], ATP [intracellular], L-gamma-glutamyl phosphate [intracellular], L-glutamate [intracellular]
   rate = intracellular * function_128(Keq_r_0506, Vmax_r_0506, intracellular, kmp_s_0400r_0506, kmp_s_0894r_0506, kms_s_0446r_0506, kms_s_0899r_0506, s_0400, s_0446, s_0894, s_0899)
   with Keq_r_0506 = 1.73154, Vmax_r_0506 = 0.54978, kmp_s_0400r_0506 = 1.71907, kmp_s_0894r_0506 = 0.549, kms_s_0446r_0506 = 1.09208, kms_s_0899r_0506 = 0.549
   GENE_ASSOCIATION:YDR300C
129. glutamate dehydrogenase (NADP): 2-oxoglutarate [intracellular] + ammonium [intracellular] + H+ [intracellular] + NADPH [intracellular] <=> L-glutamate [intracellular] + NADP(+) [intracellular] + water [intracellular]
   modifiers: 2-oxoglutarate [intracellular], ammonium [intracellular], H+ [intracellular], L-glutamate [intracellular], NADP(+) [intracellular], NADPH [intracellular], water [intracellular]
   rate = intracellular * function_129(Keq_r_0509, Vmax_r_0509, intracellular, kmp_s_0899r_0509, kmp_s_1091r_0509, kmp_s_1434_br_0509, kms_s_0185r_0509, kms_s_0430r_0509, kms_s_0763_br_0509, kms_s_1096r_0509, s_0185, s_0430, s_0763_b, s_0899, s_1091, s_1096, s_1434_b)
   with Keq_r_0509 = 2.00364, Vmax_r_0509 = 38.2031, kmp_s_0899r_0509 = 0.549, kmp_s_1091r_0509 = 0.549, kmp_s_1434_br_0509 = 0.549, kms_s_0185r_0509 = 0.549, kms_s_0430r_0509 = 0.549, kms_s_0763_br_0509 = 0.549, kms_s_1096r_0509 = 0.549
   GENE_ASSOCIATION:(YAL062W or YOR375C)
130. glutamate synthase (NADH2): 2-oxoglutarate [intracellular] + H+ [intracellular] + L-glutamine [intracellular] + NADH [intracellular] <=> 2 L-glutamate [intracellular] + NAD(+) [intracellular]
   modifiers: 2-oxoglutarate [intracellular], H+ [intracellular], L-glutamate [intracellular], L-glutamine [intracellular], NAD(+) [intracellular], NADH [intracellular]
   rate = intracellular * function_130(Keq_r_0510, Vmax_r_0510, intracellular, kmp_s_0899r_0510, kmp_s_1082r_0510, kms_s_0185r_0510, kms_s_0763_br_0510, kms_s_0907r_0510, kms_s_1087r_0510, s_0185, s_0763_b, s_0899, s_0907, s_1082, s_1087)
   with Keq_r_0510 = 34.7263, Vmax_r_0510 = 31.5593, kmp_s_0899r_0510 = 0.549, kmp_s_1082r_0510 = 1.50326, kms_s_0185r_0510 = 0.549, kms_s_0763_br_0510 = 0.549, kms_s_0907r_0510 = 0.549, kms_s_1087r_0510 = 0.0867353
   GENE_ASSOCIATION:YDL171C
131. glutamate-5-semialdehyde dehydrogenase: H+ [intracellular] + L-gamma-glutamyl phosphate [intracellular] + NADH [intracellular] <=> L-glutamic 5-semialdehyde [intracellular] + NAD(+) [intracellular] + phosphate [intracellular]
   modifiers: H+ [intracellular], L-gamma-glutamyl phosphate [intracellular], L-glutamic 5-semialdehyde [intracellular], NAD(+) [intracellular], NADH [intracellular], phosphate [intracellular]
   rate = intracellular * function_131(Keq_r_0512, Vmax_r_0512, intracellular, kmp_s_0905r_0512, kmp_s_1082r_0512, kmp_s_1207r_0512, kms_s_0763_br_0512, kms_s_0894r_0512, kms_s_1087r_0512, s_0763_b, s_0894, s_0905, s_1082, s_1087, s_1207)
   with Keq_r_0512 = 19.0647, Vmax_r_0512 = 1.1781, kmp_s_0905r_0512 = 0.549, kmp_s_1082r_0512 = 1.50326, kmp_s_1207r_0512 = 0.549, kms_s_0763_br_0512 = 0.549, kms_s_0894r_0512 = 0.549, kms_s_1087r_0512 = 0.0867353
   GENE_ASSOCIATION:YOR323C
132. glutamine phosphoribosyldiphosphate amidotransferase: 5-O-phosphono-alpha-D-ribofuranosyl diphosphate [intracellular] + L-glutamine [intracellular] + water [intracellular] <=> 5-phospho-beta-D-ribosylamine [intracellular] + diphosphate [intracellular] + L-glutamate [intracellular]
   modifiers: 5-O-phosphono-alpha-D-ribofuranosyl diphosphate [intracellular], 5-phospho-beta-D-ribosylamine [intracellular], diphosphate [intracellular], L-glutamate [intracellular], L-glutamine [intracellular], water [intracellular]
   rate = intracellular * function_132(Keq_r_0514, Vmax_r_0514, intracellular, kmp_s_0333r_0514, kmp_s_0605r_0514, kmp_s_0899r_0514, kms_s_0331r_0514, kms_s_0907r_0514, kms_s_1434_br_0514, s_0331, s_0333, s_0605, s_0899, s_0907, s_1434_b)
   with Keq_r_0514 = 1.1, Vmax_r_0514 = 1.00155, kmp_s_0333r_0514 = 0.549, kmp_s_0605r_0514 = 0.549, kmp_s_0899r_0514 = 0.549, kms_s_0331r_0514 = 0.549, kms_s_0907r_0514 = 0.549, kms_s_1434_br_0514 = 0.549
   GENE_ASSOCIATION:YMR300C
133. glutamine synthetase: ammonium [intracellular] + ATP [intracellular] + L-glutamate [intracellular] <=> ADP [intracellular] + H+ [intracellular] + L-glutamine [intracellular] + phosphate [intracellular]
   modifiers: ADP [intracellular], ammonium [intracellular], ATP [intracellular], H+ [intracellular], L-glutamate [intracellular], L-glutamine [intracellular], phosphate [intracellular]
   rate = intracellular * function_133(Keq_r_0515, Vmax_r_0515, intracellular, kmp_s_0400r_0515, kmp_s_0763_br_0515, kmp_s_0907r_0515, kmp_s_1207r_0515, kms_s_0430r_0515, kms_s_0446r_0515, kms_s_0899r_0515, s_0400, s_0430, s_0446, s_0763_b, s_0899, s_0907, s_1207)
   with Keq_r_0515 = 0.950614, Vmax_r_0515 = 53.3829, kmp_s_0400r_0515 = 1.71907, kmp_s_0763_br_0515 = 0.549, kmp_s_0907r_0515 = 0.549, kmp_s_1207r_0515 = 0.549, kms_s_0430r_0515 = 0.549, kms_s_0446r_0515 = 1.09208, kms_s_0899r_0515 = 0.549
   GENE_ASSOCIATION:YPR035W
134. glyceraldehyde-3-phosphate dehydrogenase: glyceraldehyde 3-phosphate [intracellular] + NAD(+) [intracellular] + phosphate [intracellular] <=> 3-phospho-D-glyceroyl dihydrogen phosphate [intracellular] + H+ [intracellular] + NADH [intracellular]
   modifiers: glyceraldehyde 3-phosphate [intracellular], NAD(+) [intracellular], phosphate [intracellular], 3-phospho-D-glyceroyl dihydrogen phosphate [intracellular], H+ [intracellular], NADH [intracellular]
   rate = intracellular * function_134(Vmax_r_0525, kms_s_0731r_0525, kms_s_1082r_0525, kms_s_1207r_0525, s_0731, s_1082, s_1207, s_0265, s_0763_b, s_1087, Keq_r_0525, kmp_s_0265r_0525, kmp_s_0763_br_0525, kmp_s_1087r_0525, s_0731, kmI_s_0731mr_0525, intracellular)
   with Vmax_r_0525 = 69.589, kms_s_0731r_0525 = 0.0436363, kms_s_1082r_0525 = 1.50326, kms_s_1207r_0525 = 0.549, Keq_r_0525 = 3200, kmp_s_0265r_0525 = 0.000108759, kmp_s_0763_br_0525 = 0.549, kmp_s_1087r_0525 = 0.0867353, kmI_s_0731mr_0525 = 0.0012
   GENE_ASSOCIATION:(YGR192C or YJL052W or YJR009C)
135. glycerol dehydrogenase (NADP-dependent): glycerol [intracellular] + NADP(+) [intracellular] <=> glycerone [intracellular] + H+ [intracellular] + NADPH [intracellular]
   modifiers: glycerol [intracellular], glycerone [intracellular], H+ [intracellular], NADP(+) [intracellular], NADPH [intracellular]
   rate = intracellular * function_135(Keq_r_0526, Vmax_r_0526, intracellular, kmp_s_0734r_0526, kmp_s_0763_br_0526, kmp_s_1096r_0526, kms_s_0732r_0526, kms_s_1091r_0526, s_0732, s_0734, s_0763_b, s_1091, s_1096)
   with Keq_r_0526 = 2.21027, Vmax_r_0526 = 5.48128, kmp_s_0734r_0526 = 0.549, kmp_s_0763_br_0526 = 0.549, kmp_s_1096r_0526 = 0.549, kms_s_0732r_0526 = 0.15, kms_s_1091r_0526 = 0.549
   GENE_ASSOCIATION:YOR120W
136. glycerol-3-phosphatase: sn-glycerol 3-phosphate [intracellular] + water [intracellular] <=> glycerol [intracellular] + phosphate [intracellular]
   modifiers: glycerol [intracellular], phosphate [intracellular], sn-glycerol 3-phosphate [intracellular], water [intracellular]
   rate = intracellular * function_136(Keq_r_0528, Vmax_r_0528, intracellular, kmp_s_0732r_0528, kmp_s_1207r_0528, kms_s_1315r_0528, kms_s_1434_br_0528, s_0732, s_1207, s_1315, s_1434_b)
   with Keq_r_0528 = 0.0128394, Vmax_r_0528 = 3.48809, kmp_s_0732r_0528 = 0.15, kmp_s_1207r_0528 = 0.549, kms_s_1315r_0528 = 12.8511, kms_s_1434_br_0528 = 0.549
   GENE_ASSOCIATION:(YER062C or YIL053W)
137. glycerol-3-phosphate dehydrogenase (fad): FAD [intracellular] + sn-glycerol 3-phosphate [intracellular] <=> FADH2 [intracellular] + glycerone phosphate [intracellular]
   modifiers: FAD [intracellular], FADH2 [intracellular], glycerone phosphate [intracellular], sn-glycerol 3-phosphate [intracellular]
   rate = intracellular * function_137(Keq_r_0529, Vmax_r_0529, intracellular, kmp_s_0659r_0529, kmp_s_0735r_0529, kms_s_0657r_0529, kms_s_1315r_0529, s_0657, s_0659, s_0735, s_1315)
   with Keq_r_0529 = 0.0515178, Vmax_r_0529 = 4.51989, kmp_s_0659r_0529 = 0.549, kmp_s_0735r_0529 = 0.601873, kms_s_0657r_0529 = 0.549, kms_s_1315r_0529 = 12.8511
   GENE_ASSOCIATION:YIL155C
138. glycerol-3-phosphate dehydrogenase (NAD): glycerone phosphate [intracellular] + H+ [intracellular] + NADH [intracellular] <=> NAD(+) [intracellular] + sn-glycerol 3-phosphate [intracellular]
   modifiers: glycerone phosphate [intracellular], H+ [intracellular], NAD(+) [intracellular], NADH [intracellular], sn-glycerol 3-phosphate [intracellular]
   rate = intracellular * function_138(Keq_r_0530, Vmax_r_0530, intracellular, kmp_s_1082r_0530, kmp_s_1315r_0530, kms_s_0735r_0530, kms_s_0763_br_0530, kms_s_1087r_0530, s_0735, s_0763_b, s_1082, s_1087, s_1315)
   with Keq_r_0530 = 741.47, Vmax_r_0530 = 12.5841, kmp_s_1082r_0530 = 1.50326, kmp_s_1315r_0530 = 12.8511, kms_s_0735r_0530 = 0.601873, kms_s_0763_br_0530 = 0.549, kms_s_1087r_0530 = 0.0867353
   GENE_ASSOCIATION:(YDL022W or YOL059W) or YOL059W
139. glycerol-3-phosphate/dihydroxyacetone phosphate acyltransferase: acyl-CoA [intracellular] + sn-glycerol 3-phosphate [intracellular] <=> 1-acyl-sn-glycerol 3-phosphate [intracellular] + coenzyme A [intracellular] + 2 H+ [intracellular]
   modifiers: 1-acyl-sn-glycerol 3-phosphate [intracellular], acyl-CoA [intracellular], coenzyme A [intracellular], H+ [intracellular], sn-glycerol 3-phosphate [intracellular]
   rate = intracellular * function_139(Keq_r_0534, Vmax_r_0534, intracellular, kmp_s_0083r_0534, kmp_s_0514r_0534, kmp_s_0763_br_0534, kms_s_0386r_0534, kms_s_1315r_0534, s_0083, s_0386, s_0514, s_0763_b, s_1315)
   with Keq_r_0534 = 0.0141635, Vmax_r_0534 = 0.0421077, kmp_s_0083r_0534 = 0.549, kmp_s_0514r_0534 = 0.549, kmp_s_0763_br_0534 = 0.549, kms_s_0386r_0534 = 0.549, kms_s_1315r_0534 = 12.8511
   GENE_ASSOCIATION:(YBL011W or YKR067W) or YKR067W
140. glycine cleavage system: 5,6,7,8-tetrahydrofolic acid [intracellular] + glycine [intracellular] + NAD(+) [intracellular] <=> 5,10-methylenetetrahydrofolate(2-) [intracellular] + ammonium [intracellular] + carbon dioxide [intracellular] + NADH [intracellular]
   modifiers: 5,10-methylenetetrahydrofolate(2-) [intracellular], 5,6,7,8-tetrahydrofolic acid [intracellular], ammonium [intracellular], carbon dioxide [intracellular], glycine [intracellular], NAD(+) [intracellular], NADH [intracellular]
   rate = intracellular * function_140(Keq_r_0538, Vmax_r_0538, intracellular, kmp_s_0307r_0538, kmp_s_0430r_0538, kmp_s_0470r_0538, kmp_s_1087r_0538, kms_s_0309r_0538, kms_s_0740r_0538, kms_s_1082r_0538, s_0307, s_0309, s_0430, s_0470, s_0740, s_1082, s_1087)
   with Keq_r_0538 = 0.063468, Vmax_r_0538 = 9.5887, kmp_s_0307r_0538 = 0.549, kmp_s_0430r_0538 = 0.549, kmp_s_0470r_0538 = 1, kmp_s_1087r_0538 = 0.0867353, kms_s_0309r_0538 = 0.549, kms_s_0740r_0538 = 0.549, kms_s_1082r_0538 = 1.50326
   GENE_ASSOCIATION:(YAL044C and YDR019C and YFL018C and YMR189W)
141. glycine hydroxymethyltransferase: 5,10-methylenetetrahydrofolate(2-) [intracellular] + glycine [intracellular] + water [intracellular] <=> 5,6,7,8-tetrahydrofolic acid [intracellular] + L-serine [intracellular]
   modifiers: 5,10-methylenetetrahydrofolate(2-) [intracellular], 5,6,7,8-tetrahydrofolic acid [intracellular], glycine [intracellular], L-serine [intracellular], water [intracellular]
   rate = intracellular * function_141(Keq_r_0539, Vmax_r_0539, intracellular, kmp_s_0309r_0539, kmp_s_0943r_0539, kms_s_0307r_0539, kms_s_0740r_0539, kms_s_1434_br_0539, s_0307, s_0309, s_0740, s_0943, s_1434_b)
   with Keq_r_0539 = 2.00364, Vmax_r_0539 = 2.21431, kmp_s_0309r_0539 = 0.549, kmp_s_0943r_0539 = 0.549, kms_s_0307r_0539 = 0.549, kms_s_0740r_0539 = 0.549, kms_s_1434_br_0539 = 0.549
   GENE_ASSOCIATION:YLR058C or YBR263W
142. glycogen (starch) synthase: UDP-D-glucose [intracellular] + water [intracellular] <=> amylose [intracellular] + H+ [intracellular] + UDP [intracellular]
   modifiers: amylose [intracellular], H+ [intracellular], UDP [intracellular], UDP-D-glucose [intracellular], water [intracellular]
   rate = intracellular * function_142(Keq_r_0547, Vmax_r_0547, intracellular, kmp_s_0438r_0547, kmp_s_0763_br_0547, kmp_s_1411r_0547, kms_s_1415r_0547, kms_s_1434_br_0547, s_0438, s_0763_b, s_1411, s_1415, s_1434_b)
   with Keq_r_0547 = 0.6039, Vmax_r_0547 = 3.48479, kmp_s_0438r_0547 = 0.549, kmp_s_0763_br_0547 = 0.549, kmp_s_1411r_0547 = 0.549, kms_s_1415r_0547 = 0.549, kms_s_1434_br_0547 = 0.549
   GENE_ASSOCIATION:((YFR015C and YJL137C) or (YFR015C and YKR058W) or (YJL137C and YLR258W) or (YKR058W and YLR258W))
143. GMP synthase: 5'-xanthylic acid [intracellular] + ATP [intracellular] + L-glutamine [intracellular] + water [intracellular] <=> AMP [intracellular] + diphosphate [intracellular] + GMP [intracellular] + 2 H+ [intracellular] + L-glutamate [intracellular]
   modifiers: 5'-xanthylic acid [intracellular], AMP [intracellular], ATP [intracellular], diphosphate [intracellular], GMP [intracellular], H+ [intracellular], L-glutamate [intracellular], L-glutamine [intracellular], water [intracellular]
   rate = intracellular * function_143(Keq_r_0551, Vmax_r_0551, intracellular, kmp_s_0434r_0551, kmp_s_0605r_0551, kmp_s_0752r_0551, kmp_s_0763_br_0551, kmp_s_0899r_0551, kms_s_0306r_0551, kms_s_0446r_0551, kms_s_0907r_0551, kms_s_1434_br_0551, s_0306, s_0434, s_0446, s_0605, s_0752, s_0763_b, s_0899, s_0907, s_1434_b)
   with Keq_r_0551 = 0.382386, Vmax_r_0551 = 1.57168, kmp_s_0434r_0551 = 1.25956, kmp_s_0605r_0551 = 0.549, kmp_s_0752r_0551 = 0.549, kmp_s_0763_br_0551 = 0.549, kmp_s_0899r_0551 = 0.549, kms_s_0306r_0551 = 0.549, kms_s_0446r_0551 = 1.09208, kms_s_0907r_0551 = 0.549, kms_s_1434_br_0551 = 0.549
   GENE_ASSOCIATION:YMR217W
144. GTP cyclohydrolase II: GTP [intracellular] + 3 water [intracellular] <=> 2,5-diamino-4-hydroxy-6-(5-phosphoribosylamino)pyrimidine [intracellular] + diphosphate [intracellular] + formate [intracellular] + 2 H+ [intracellular]
   modifiers: 2,5-diamino-4-hydroxy-6-(5-phosphoribosylamino)pyrimidine [intracellular], diphosphate [intracellular], formate [intracellular], GTP [intracellular], H+ [intracellular], water [intracellular]
   rate = intracellular * function_144(Keq_r_0562, Vmax_r_0562, intracellular, kmp_s_0145r_0562, kmp_s_0605r_0562, kmp_s_0689r_0562, kmp_s_0763_br_0562, kms_s_0755r_0562, kms_s_1434_br_0562, s_0145, s_0605, s_0689, s_0755, s_0763_b, s_1434_b)
   with Keq_r_0562 = 0.6039, Vmax_r_0562 = 0.0104499, kmp_s_0145r_0562 = 0.549, kmp_s_0605r_0562 = 0.549, kmp_s_0689r_0562 = 0.549, kmp_s_0763_br_0562 = 0.549, kms_s_0755r_0562 = 0.549, kms_s_1434_br_0562 = 0.549
   GENE_ASSOCIATION:YBL033C
145. guanylate kinase (GMP:ATP): ATP [intracellular] + GMP [intracellular] <=> ADP [intracellular] + GDP [intracellular]
   modifiers: ADP [intracellular], ATP [intracellular], GDP [intracellular], GMP [intracellular]
   rate = intracellular * function_145(Keq_r_0567, Vmax_r_0567, intracellular, kmp_s_0400r_0567, kmp_s_0706r_0567, kms_s_0446r_0567, kms_s_0752r_0567, s_0400, s_0446, s_0706, s_0752)
   with Keq_r_0567 = 1.73154, Vmax_r_0567 = 0.008393, kmp_s_0400r_0567 = 1.71907, kmp_s_0706r_0567 = 0.549, kms_s_0446r_0567 = 1.09208, kms_s_0752r_0567 = 0.549
   GENE_ASSOCIATION:YDR454C
146. guanylate kinase (GMP:dATP): dATP [intracellular] + GMP [intracellular] <=> dADP [intracellular] + GDP [intracellular]
   modifiers: dADP [intracellular], dATP [intracellular], GDP [intracellular], GMP [intracellular]
   rate = intracellular * function_146(Keq_r_0568, Vmax_r_0568, intracellular, kmp_s_0562r_0568, kmp_s_0706r_0568, kms_s_0566r_0568, kms_s_0752r_0568, s_0562, s_0566, s_0706, s_0752)
   with Keq_r_0568 = 1.1, Vmax_r_0568 = 0.0076692, kmp_s_0562r_0568 = 0.549, kmp_s_0706r_0568 = 0.549, kms_s_0566r_0568 = 0.549, kms_s_0752r_0568 = 0.549
   GENE_ASSOCIATION:YDR454C
147. hexokinase (D-glucose:ATP): ATP [intracellular] + D-glucose [intracellular] <=> ADP [intracellular] + aldehydo-D-glucose 6-phosphate [intracellular] + H+ [intracellular]
   modifiers: ADP [intracellular], aldehydo-D-glucose 6-phosphate [intracellular], ATP [intracellular], D-glucose [intracellular], H+ [intracellular]
   rate = intracellular * function_147(Keq_r_0573, Vmax_r_0573, intracellular, kmp_s_0400r_0573, kmp_s_0410r_0573, kmp_s_0763_br_0573, kms_s_0446r_0573, kms_s_0545r_0573, s_0400, s_0410, s_0446, s_0545, s_0763_b)
   with Keq_r_0573 = 2000, Vmax_r_0573 = 1.99579, kmp_s_0400r_0573 = 1.71907, kmp_s_0410r_0573 = 0.549, kmp_s_0763_br_0573 = 0.549, kms_s_0446r_0573 = 1.09208, kms_s_0545r_0573 = 0.0987587
   GENE_ASSOCIATION:(YCL040W or YFR053C or YGL253W)
148. histidinol dehydrogenase: L-histidinol [intracellular] + 2 NAD(+) [intracellular] + water [intracellular] <=> 3 H+ [intracellular] + L-histidine [intracellular] + 2 NADH [intracellular]
   modifiers: H+ [intracellular], L-histidine [intracellular], L-histidinol [intracellular], NAD(+) [intracellular], NADH [intracellular], water [intracellular]
   rate = intracellular * function_148(Keq_r_0575, Vmax_r_0575, intracellular, kmp_s_0763_br_0575, kmp_s_0911r_0575, kmp_s_1087r_0575, kms_s_0915r_0575, kms_s_1082r_0575, kms_s_1434_br_0575, s_0763_b, s_0911, s_0915, s_1082, s_1087, s_1434_b)
   with Keq_r_0575 = 0.00110373, Vmax_r_0575 = 0.688047, kmp_s_0763_br_0575 = 0.549, kmp_s_0911r_0575 = 0.549, kmp_s_1087r_0575 = 0.0867353, kms_s_0915r_0575 = 0.549, kms_s_1082r_0575 = 1.50326, kms_s_1434_br_0575 = 0.549
   GENE_ASSOCIATION:YCL030C

This is Stanford2013 - Kinetic model of yeast metabolic network (regulation) (BioModels BIOMD0000000497).

Organism: Saccharomyces cerevisiae
Publication: PMID 24324546
Annotated as: GO:0008152, GO:1901576

Stanford2013 - Kinetic model of yeast metabolic network (standard)
Large-scale model construction based on a logical layering of data such as reaction fluxes, metabolite concentrations, and kinetic constants. This model is built with regulatory information.
This model is described in the article:
Systematic construction of kinetic models from genome-scale metabolic networks.
Stanford NJ, Lubitz T, Smallbone K, Klipp E, Mendes P, Liebermeister W.
PLoS ONE 2013; 8(11): e79195
Abstract:
The quantitative effects of environmental and genetic perturbations on metabolism can be studied in silico using kinetic models. We present a strategy for large-scale model construction based on a logical layering of data such as reaction fluxes, metabolite concentrations, and kinetic constants. The resulting models contain realistic standard rate laws and plausible parameters, adhere to the laws of thermodynamics, and reproduce a predefined steady state. These features have not been simultaneously achieved by previous workflows. We demonstrate the advantages and limitations of the workflow by translating the yeast consensus metabolic network into a kinetic model. Despite crudely selected data, the model shows realistic control behaviour, a stable dynamic, and realistic response to perturbations in extracellular glucose concentrations. The paper concludes by outlining how new data can continuously be fed into the workflow and how iterative model building can assist in directing experiments. (part 5 of 14)